Relations of Homo sapiens CYP4F26P in Comparative Toxicogenomics Database, through Pathway Commons

CYP4F26P is affected by aristolochic acid A [PMID 33212167]; propofol [PMID 35238236].